N(7)-methylguanine-tRNA biosynthesis in Mycolicibacterium vanbaalenii (strain DSM 7251 / JCM 13017 / BCRC 16820 / KCTC 9966 / NRRL B-24157 / PYR-1) (Mycobacterium vanbaalenii)

Class: tRNA modification

Member: tRNA (guanine-N(7)-)-methyltransferase, gene trmB (Mvan_0198), UniProt A1T1J8, EC 2.1.1.33
  guanosine(46) in tRNA + S-adenosyl-L-methionine = N(7)-methylguanosine(46) in tRNA + S-adenosyl-L-homocysteine [RHEA:42708]
  Evidence for the pathway: by sequence model
